Automatic matches of the figure's words to Homo sapiens gene names (unchecked): BAK1, BIN2

Caption: Model showing curtovirus C4 regulated BR-signaling pathway dependent (BRSP-dependent) and BRSP-independent functions at 12-hpi. In the absence of BR, BES1 and BZR1 are phosphorylated by AtSKs, inactivating the transcription factors. In the presence of BR or the BCTV C4 protein, the AtSKs are inactivated, which results in the dephosphorylation and activation of BES1 and BZR1. Activated BES1 and BZR1 locate to the nucleus and control expression of BR-biosynthetic genes and BR-responsive genes. Under constant C4 presence, the result is the disruption of hormone homeostasis. C4 also regulates expression of genes not directly regulated by the BR-signaling pathway (BRSP-independent), having early effects on regulatory pathways affecting cellular processes indicated in blue. The image in this figure was generated by the corresponding author
Paper: Early transcriptome changes induced by the Geminivirus C4 oncoprotein: setting the stage for oncogenesis. Carl Michael Deom, et al. BMC Genomics. 2021;22:147. PMC7923490, F5
Pathway figure: Model showing curtovirus C4 regulated BR-signaling pathway dependent (BRSP-dependent) and BRSP-independent functions at 12-hpi
